MMP24-AS1: innate immunity interactions
Curated in InnateDB. Organism: Homo sapiens.

AKT1S1 physically interacts with MMP24-AS1 (physical interaction). two hybrid pooling approach, PMID 16169070
Complex of 11 interactors (physical association). anti tag coimmunoprecipitation, epithelial cell, embryonic kidney cell line, PMID 21903422